# 5-formamido-1-(5-phospho-D-ribosyl)imidazole-4-carboxamide(2-)
Type: small molecule
Organism: Homo sapiens
Identifier: CHEBI:58467

Curated causal relations that act on it:
ATIC (Bifunctional purine biosynthesis protein ATIC) up-regulates the quantity of 5-formamido-1-(5-phospho-D-ribosyl)imidazole-4-carboxamide(2-) (small molecule) by chemical modification.
  Evidence (PMID 33179964; Homo sapiens): The last two steps in the pathway are catalyzed by the bifunctional AICAR transformylase/IMP cyclohydrolase (ATIC). The transformylase domain of the enzyme first catalyzes the conversion of AICAR to formylaminoimida zole-4-carboxamide ribonucleotide (FAICAR) using the N10-formyltetrahydrofolate. Then, the cyclohydrolase domain closes the purine ring to form IMP.

10-formyltetrahydrofolate(2-) (small molecule) up-regulates the quantity of 5-formamido-1-(5-phospho-D-ribosyl)imidazole-4-carboxamide(2-) (small molecule) as its precursor.
  Evidence (PMID 33179964; Homo sapiens): The last two steps in the pathway are catalyzed by the bifunctional AICAR transformylase/IMP cyclohydrolase (ATIC). The transformylase domain of the enzyme first catalyzes the conversion of AICAR to formylaminoimida zole-4-carboxamide ribonucleotide (FAICAR) using the N10-formyltetrahydrofolate. Then, the cyclohydrolase domain closes the purine ring to form IMP.